Predicted human protein complexes, hu.MAP 2.0, confidence level 5 of 5 (1 is the highest)

Complex 04922: TRUB1, NOSIP, MTFMT
Complex 04923: SLC25A17, TMEM160, ATP2A3, EVA1B, VSIG1
Complex 04924: ZNF318, IL17RA, SIRT6, GFPT1, ACADM, GFPT2, NR3C1, ORC4
Complex 04926: ITIH3, CST7
Complex 04927: TMEM120B, TMEM120A, SLC25A52, SLC39A4, TMEM143, C3orf33, KDELR3, LETMD1, GOLM1, S1PR5
Complex 04934: GPR35, KTI12
Complex 04935: COL10A1, DNAJC17, POFUT2, OTUD6B, DUS3L, C1QL4, SIDT2, PTH1R, OTUB1, MCTS1, TMA7
Complex 04936: TXNDC15, MARCHF6
Complex 04937: TOR1AIP2, DCAF16, DDB1, PHIP
Complex 04940: TIMM8B, TIMM13, STPG3, PDYN
Complex 04941: LRRC59, CIRBP, EMC2, TRIR
Complex 04947: RNF170, ERLIN2, ERLIN1, DUSP3, TAPT1, RIC3
Complex 04957: SLC10A7, DPY19L4
Complex 04958: DNAJB6, BRCA2, MLF1
Complex 04960: BMPR1A, LRP10
Complex 04961: PDIA3, JMJD8, FBN2, INHA, GLDC
Complex 04966: MAGEB2, NR4A1, EGR1, MIDN
Complex 04969: SLX1A;SLX1B, MAP3K21, GPBP1, SLX1A
Complex 04974: ALDH16A1, TLR1, TLR6, IQUB
Complex 04977: PPP1R12B, CDC37L1, EEF2K, FKBP6, OSBP
Complex 04978: FOXR2, NPAS1, ARNT, MYC
Complex 04980: SEMA4B, INPP5K, ASAH1, AAMP, ACE2, AEN
Complex 04981: POLR1H, POLR1E, POLR1A, POLR1G
Complex 04982: KLHL29, KBTBD8, MOG
Complex 04984: TFDP3, E2F3, E2F4
Complex 04987: BCAS3, MASTL, PHAF1, NEFL, NEFH
Complex 04997: RPUSD4, NUP43, DDX28, DDX4, XPA
Complex 04999: GIMAP8, PRKG1, ACACA, OAS2, PTK2
Complex 05000: HNRNPDL, PABPC1L, ZCCHC3, LARP1B, PARP12, MKRN2, PAIP1
Complex 05005: CKAP4, PRELP, KTN1
Complex 05007: SNRPF, TGS1, LSM1, SNRPGP15
Complex 05010: NADSYN1, ANKRD49, FKBPL, LBHD1, ACSS2
Complex 05016: C11orf54, FAHD2A, FAHD2B, BOLA3
Complex 05017: MAPRE2, SACM1L, COPG2, EVA1C, LETM1, COPB1, COPB2, COPZ1, ARCN1, COPG1, COPE, COPA
Complex 05018: CASP9, BIRC8
Complex 05019: MYO1D, ACAA2, DTD2, DXO
Complex 05020: DEFA1;DEFA1B, COL18A1, IGFBP2, BMPER, CTSF, TKFC, DEFA1
Complex 05022: TMEM79, MPZL3, FLOT1, FLOT2, GCNT2, DSG2
Complex 05027: SCPEP1, BCAT1
Complex 05029: GABARAPL2, ARHGAP45, DNAJB1, DNAJB5, DNAJB4, SYNM, BAG2